6-phosphogluconic acid
Homo sapiens, Comparative Toxicogenomics Database, MeSH C008884

Effects on cell and tissue processes:
- [ochratoxin A affects regulation of cellular metabolic process] which results in increased abundance of 6-phosphogluconic acid, in Kidney Tubules, Proximal, Cell Line (PMID 30559759)
